# Slc28a3
Organism: Mus musculus
Protein name: Solute carrier family 28 member 3

Ligands in cell-cell communication lists:
1. Adenine: listed by MEBOCOST; metabolite transporter; PMID 33972798